Tnfsf9 (MGI:MGI:1101058)
Organism: Mus musculus
Type: Gene Ontology causal activity model

Annotated activities:
- Tnfsf9 acts causally upstream of or within regulation of cell population proliferation [direct assay: PMID 8405064]
- Tnfsf9 has signaling receptor binding; input Tnfrsf9 [physical interaction: PMID 8405064]
- Tnfsf9 has tumor necrosis factor receptor superfamily binding; input Tnfrsf9 [physical interaction: PMID 18640726]
Other statements:
- Tnfsf9 (located in plasma membrane) [direct assay: PMID 25549946]
- Tnfsf9 (located in plasma membrane) [direct assay: PMID 8405064]